Hexachlorocyclohexane
Odontophoridae, Comparative Toxicogenomics Database, MeSH D001556

Hexachlorocyclohexane results in increased activity of protein:
- CYP1A1 (PMID 8812189)

Hexachlorocyclohexane results in increased expression of protein:
- CYP1A1 (PMID 8812189)
